Relations of Homo sapiens SLC3A2 in PathBank, through Pathway Commons
The pairs below are inferred automatically from reactions and complexes. Any citations are for those, not for the pair itself.

SLC3A2 catalyses a step that follows the step catalysed by ATP1B4 [PMID 1348489, 1376926, 7534987, 8833915, 8954799, 9159180 and 12 more]; SLC28A1; SLC28A2; SLC28A3; SLC29A1.
SLC3A2 catalyses a step that precedes the step catalysed by SLC28A2; SLC28A3; SLC29A1.